Ighg1 (MGI:MGI:96446)
GO-CAM causal activity model. Organism: Mus musculus.

Annotated activities:
- Ighg1 has antigen binding; occurs in serum [direct assay: PMID 14988498]
- Ighg1 has antigen binding [direct assay: PMID 15692051]
- Ighg1 acts causally upstream of or within phagocytosis, engulfment [direct assay: PMID 11911824]
- Ighg1 acts causally upstream of or within antibody-dependent cellular cytotoxicity [direct assay: PMID 9743367]
- Ighg1 acts causally upstream of or within defense response to bacterium [direct assay: PMID 11911824]
- Ighg1 acts causally upstream of or within positive regulation of type I hypersensitivity [direct assay: PMID 8552190]
- Ighg1 acts causally upstream of or within complement activation, classical pathway [direct assay: PMID 6952213]
- Ighg1 acts causally upstream of or within antibacterial humoral response [direct assay: PMID 11911824]
- Ighg1 acts causally upstream of or within phagocytosis, recognition [direct assay: PMID 8769481]
- Ighg1 acts causally upstream of or within antibacterial humoral response (input Staphylococcus aureus) [direct assay: PMID 9834074]
- Ighg1 acts causally upstream of or within humoral immune response mediated by circulating immunoglobulin [direct assay: PMID 11057672]
- Ighg1 acts causally upstream of or within positive regulation of phagocytosis [direct assay: PMID 11911824]
- Ighg1 acts causally upstream of or within positive regulation of type IIa hypersensitivity [direct assay: PMID 11901193]
- Ighg1 acts causally upstream of or within immunoglobulin mediated immune response [direct assay: PMID 12882831]
- Ighg1 acts causally upstream of or within positive regulation of immune response [direct assay: PMID 10395649]
Other statements:
- Ighg1 (located in external side of plasma membrane) [direct assay: PMID 18762567]
- Ighg1 (located in extracellular region) [direct assay: PMID 17658279]
- Ighg1 (part of immunoglobulin complex, circulating (part of serum)) [direct assay: PMID 16275384]
- Ighg1 (part of immunoglobulin complex, circulating) [direct assay: PMID 16492738]